Protoporphyrin-IX biosynthesis in Legionella pneumophila (strain Corby)

Class: Porphyrin-containing compound metabolism

Sub-pathway: 5-aminolevulinate from L-glutamyl-tRNA(Glu)
Step 1 of 2: Glutamyl-tRNA reductase, gene hemA (LPC_1803), UniProt A5IED6, EC 1.2.1.70
  (S)-4-amino-5-oxopentanoate + tRNA(Glu) + NADP(+) = L-glutamyl-tRNA(Glu) + NADPH + H(+) [RHEA:12344]
  Function: Catalyzes the NADPH-dependent reduction of glutamyl-tRNA(Glu) to glutamate 1-semialdehyde (GSA).
  Evidence for the pathway: by sequence model
Step 2 of 2: Glutamate-1-semialdehyde 2,1-aminomutase, gene hemL (LPC_0955), UniProt A5IC29, EC 5.4.3.8
  (S)-4-amino-5-oxopentanoate = 5-aminolevulinate [RHEA:14265]
  Cofactors: pyridoxal 5'-phosphate
  Location: Cytoplasm
  Evidence for the pathway: by sequence model

Sub-pathway: coproporphyrinogen-III from 5-aminolevulinate
Step 4 of 4: Uroporphyrinogen decarboxylase, gene hemE (LPC_1512), UniProt A5IDL1, EC 4.1.1.37
  uroporphyrinogen III + 4 H(+) = coproporphyrinogen III + 4 CO2 [RHEA:19865]
  Location: Cytoplasm
  Evidence for the pathway: by sequence model

Sub-pathway: protoporphyrinogen-IX from coproporphyrinogen-III (O2 route)
Step 1 of 1: Oxygen-dependent coproporphyrinogen-III oxidase, gene hemF (LPC_0684), UniProt A5IBB3, EC 1.3.3.3
  coproporphyrinogen III + O2 + 2 H(+) = protoporphyrinogen IX + 2 CO2 + 2 H2O [RHEA:18257]
  Cofactors: a divalent metal cation
  Location: Cytoplasm
  Function: Involved in the heme biosynthesis. Catalyzes the aerobic oxidative decarboxylation of propionate groups of rings A and B of coproporphyrinogen-III to yield the vinyl groups in protoporphyrinogen-IX.
  Evidence for the pathway: by sequence model
